Category: Leigh Syndrome due to Mitochondrial Complex V Deficiency
Organism: Homo sapiens
Source: DisGeNet, disease

Members (15):
- COX15, MT-ATP6, MT-ND3, MT-ND5, NARS2, NDUFA10, NDUFA9, NDUFAF5, NDUFS4, NDUFS8, NDUFV1, POLG, SCO2, SDHA, SURF1